Reaction: methanol [side 1] + Pectate [side 1] = Pectin [side 2] + H2O [side 2]
Not balanced or not checked. Transport between compartments.

The same reaction in each source database:
- ModelSEED: H2O [inside] + Pectin [inside] = Methanol [outside] + Pectate [outside]

Names: Pectin pectylhydrolase; pectinesterase
EC numbers: 3.1.1.11 (pectinesterase)
Source identifiers: ModelSEED rxn06158
MetaNetX MNXR144576
